MNXR198871: Allantoin transport via diffusion (extracellular to periplasm)

Reaction: allantoin (MNXM738834) [side 1] = allantoin (MNXM738834) [side 2]
Mass and charge balanced. Transport between compartments.
Compounds:
- allantoin (MNXM738834; chebi:15676), C4H6N4O3, charge 0, SMILES NC(=O)NC1NC(=O)NC1=O

The same reaction in each source database:
- BiGG ALLTNtex (Allantoin transport via diffusion (extracellular to periplasm)): Allantoin [periplasm] = Allantoin [extracellular]
- BiGG ALLTNti (Allantoin irreversible uniport): Allantoin [cytosol] = Allantoin [extracellular]
- BiGG EX_alltn_e (Allantoin exchange): Allantoin [model boundary] = Allantoin [extracellular]
- ModelSEED rxn08117 (allantoin transport via diffusion (extracellular to periplasm); ALLTNtex; Allantoin permease; allantoin irreversible uniport; allantoin transport via diffusion): Allantoin [inside] = Allantoin [outside]
- ModelSEED rxn09698 (Allantoin permease; DAL4; allantoin irreversible uniport; allantoin transport via diffusion): Allantoin [outside] = Allantoin [inside]
- VMH ALLTNt: Allantoin [cytosol] => Allantoin [extracellular]
- VMH ALLTNtex: Allantoin [extracellular] => Allantoin [periplasm]
